MNXR121932: RXN-7302.c

Reaction: 1D-myo-inositol 1,2,3-trisphosphate (MNXM8501) + phosphate (MNXM9) = D-myo-inositol (1,2,3,4) tetrakisphosphate (MNXM8502) + H2O (WATER)
Mass and charge balanced.
Compounds:
- 1D-myo-inositol 1,2,3-trisphosphate (MNXM8501; chebi:195536), C6H9O15P3, charge -6, SMILES O=P([O-])([O-])O[C@@H]1[C@H](OP(=O)([O-])[O-])[C@@H](O)[C@H](O)[C@@H](O)[C@@H]1OP(=O)([O-])[O-]
- phosphate (MNXM9; chebi:43474), HO4P, charge -2, SMILES [H]OP(=O)([O-])[O-]
- D-myo-inositol (1,2,3,4) tetrakisphosphate (MNXM8502; metacycM:CPD-6781), C6H8O18P4, charge -8, SMILES O=P([O-])([O-])O[C@@H]1[C@H](OP(=O)([O-])[O-])[C@@H](OP(=O)([O-])[O-])[C@H](O)[C@@H](O)[C@@H]1OP(=O)([O-])[O-]
- H2O (WATER; mnx:WATER), H2O, charge 0, SMILES [H]O[H]
EC numbers: 3.1.3.62 (multiple inositol-polyphosphate phosphatase)

The same reaction in each source database:
- MetaCyc RXN-7302: D-myo-inositol (1,2,3,4) tetrakisphosphate + H2O => D-myo-inositol (1,2,3) trisphosphate + phosphate
- ModelSEED rxn24280 (RXN-7302.c): H2O + 1D-myo-inositol (1,2,3,4) tetrakisphosphate = Phosphate + 1D-myo-inositol (1,2,3) trisphosphate
- ModelSEED rxn30900 (RXN-7302; reac_926): H2O + 1D-myo-inositol (1,2,3,4) tetrakisphosphate = Phosphate + 1D-myo-inositol (1,2,3) trisphosphate
- ModelSEED rxn31771 (RXN-7302; rxn1250_p): H2O + 1D-myo-inositol (1,2,3,4) tetrakisphosphate = Phosphate + 1D-myo-inositol (1,2,3) trisphosphate
